Relations of Homo sapiens TBL1XR1 in Comparative Toxicogenomics Database, through Pathway Commons
Gene-to-gene relations here were derived automatically, often by joining two papers through a shared chemical. They need not mean that one gene acts on the other.

TBL1XR1 has its expression controlled by NOG [PMID 27188386].
TBL1XR1 has its state changed by AQP7 [PMID 11972053, 32406909]; AQP9 [PMID 11972053, 19341753, 32406909]; AS3MT [PMID 28537708, 32406909]; CTSL [PMID 23968587, 32406909]; GSTO1 [PMID 16930657, 32406909]; PNP [PMID 12928150, 19248796, 32406909]; SLCO1B1 [PMID 16479312, 32406909].
TBL1XR1 is affected by (-)-epigallocatechin 3-gallate [PMID 22079256]; 2,3,7,8-tetrachlorodibenzodioxine [PMID 19574409, 33387578]; 3-methylcholanthrene [PMID 20348232]; Aflatoxin B2 alpha [PMID 30157460]; Arsenic [PMID 25304211]; CD437 [PMID 12958071]; Copper [PMID 20971185]; Glyphosate [PMID 31295307]; Gold [PMID 25523186]; N(alpha)-methyl-L-tryptophan [PMID 31054353]; aflatoxin B1 [PMID 30157460]; aristolochic acid A [PMID 33212167]; arsenite(3-) [PMID 32406909]; benzo[a]pyrene [PMID 27901495, 30157460]; benzo[a]pyrene diol epoxide I [PMID 19150397, 20018196]; benzo[e]pyrene [PMID 30157460]; bisphenol A [PMID 31601247, 33296240, 33670352, 34947998, 36232920]; butanal [PMID 26079696]; cadmium dichloride [PMID 26472689]; cisplatin [PMID 19561079, 27392435]; copper(II) sulfate [PMID 19549813]; dicrotophos [PMID 28302478]; disodium selenite [PMID 18175754]; dorsomorphin [PMID 27188386]; doxorubicin [PMID 29803840].
TBL1XR1 is affected by ethyl methanesulfonate [PMID 23649840]; formaldehyde [PMID 23649840]; fulvestrant [PMID 31601247]; hydrogen peroxide [PMID 20044591, 23410634]; isotretinoin [PMID 20436886]; ivermectin [PMID 32959892]; leflunomide [PMID 24136188, 28988120]; melphalan [PMID 22363485]; menadione [PMID 23410634]; methapyrilene [PMID 30157460]; methotrexate [PMID 24449571]; methyl methanesulfonate [PMID 23649840]; methylmercury chloride [PMID 28001369]; panobinostat [PMID 26733615]; paracetamol [PMID 21420995, 22230336, 33387578]; phenylmercury acetate [PMID 26272509, 27188386]; potassium chromate [PMID 22079256]; tert-butyl hydroperoxide [PMID 23410634, 29432895]; thimerosal [PMID 27188386]; torcetrapib [PMID 23228038]; trichostatin A [PMID 24935251, 26272509, 27188386]; valproic acid [PMID 17292431, 21427059, 23179753, 24383497, 24935251, 25192806 and 4 more]; zoledronic acid [PMID 20977926].
TBL1XR1 is in a complex with AHR; ESR1; G3BP1.